Organism: Salmonella choleraesuis (strain SC-B67)

Sub-pathway: 4-aminobutanal from putrescine (transaminase route)
Step 1 of 1: Putrescine aminotransferase, gene patA (SCH_3165), UniProt Q57JP1, EC 2.6.1.82, 2.6.1.29
  an alkane-alpha,omega-diamine + 2-oxoglutarate => an omega-aminoaldehyde + L-glutamate [RHEA:18217]
  putrescine + 2-oxoglutarate => 1-pyrroline + L-glutamate + H2O [RHEA:12268]
  cadaverine + 2-oxoglutarate => 5-aminopentanal + L-glutamate [RHEA:61624]
  Cofactors: pyridoxal 5'-phosphate
  Function: Catalyzes the aminotransferase reaction from putrescine to 2-oxoglutarate, leading to glutamate and 4-aminobutanal, which spontaneously cyclizes to form 1-pyrroline. This is the first step in one of two pathways for putrescine degradation, where putrescine is converted into 4-aminobutanoate (gamma-aminobutyrate or GABA) via 4-aminobutanal. Also functions as a cadaverine transaminase in a a L-lysine degradation pathway to succinate that proceeds via cadaverine, glutarate and L-2-hydroxyglutarate.
  Evidence for the pathway: by sequence model

Sub-pathway: 4-aminobutanoate from 4-aminobutanal
Step 1 of 1: Gamma-aminobutyraldehyde dehydrogenase, gene patD (SCH_1594), UniProt Q57P61, EC 1.2.1.19, 1.2.1.-
  4-aminobutanal + NAD(+) + H2O => 4-aminobutanoate + NADH + 2 H(+) [RHEA:19105]
  5-aminopentanal + NAD(+) + H2O => 5-aminopentanoate + NADH + 2 H(+) [RHEA:61632]
  Evidence for the pathway: by sequence model

Pathway: putrescine degradation (amine and polyamine degradation) in Salmonella choleraesuis (strain SC-B67).
